# Cd5
Organism: Rattus norvegicus
Protein name: T-cell surface glycoprotein CD5

Ligands in cell-cell communication lists:
Cd5 (T-cell surface glycoprotein CD5): listed by ConnectomeDB2025; PMID 20952682
Cd5l: listed by ConnectomeDB2025; inferred from the human pair; PMID 9723705
Cd72: listed by ConnectomeDB2025; inferred from the human pair; PMID 1711157, 8757302, 8806810
Il6 (Interleukin-6): listed by ConnectomeDB2025; inferred from the human pair; PMID 27096320